MNXR121343: reaction in the MetaNetX namespace

Reaction: (+)-dehydrodiconiferyl acid ketone (MNXM162512) + H2O (WATER) = (+)-dehydrodiconiferyl acid gem-diol (MNXM163928)
Mass and charge balanced.

The same reaction in each source database:
- MetaCyc RXN-18024: (+)-dehydrodiconiferyl acid aldehyde + H2O <=> (+)-dehydrodiconiferyl acid gem-diol
- ModelSEED rxn42872: H2O + (+)-DCA-CL = (+)-dehydrodiconiferyl acid gem-diol
